B4GALT3 (HGNC:926)
Organism: Homo sapiens
Type: Gene Ontology causal activity model
Gene products: B4GALT3

Activities:
1. beta-N-acetylglucosaminylglycopeptide beta-1,4-galactosyltransferase activity, enabled by B4GALT3 [PMID 11588157]
   occurs in: Golgi apparatus [PMID 33477664]